RHEA:66092: 3-phenylpyruvate + L-kynurenine = kynurenate + L-phenylalanine + H2O

Participants:
- 3-phenylpyruvate [keto-phenylpyruvate]: CHEBI:18005; formula C9H7O3, charge -1; SMILES O=C([O-])C(=O)Cc1ccccc1
- L-kynurenine [L-kynurenine zwitterion]: CHEBI:57959; formula C10H12N2O3, charge 0; SMILES Nc1ccccc1C(=O)C[C@H]([NH3+])C(=O)[O-]
- kynurenate: CHEBI:58454; formula C10H6NO3, charge -1; SMILES O=C([O-])c1cc(O)c2ccccc2n1
- L-phenylalanine [L-phenylalanine zwitterion]: CHEBI:58095; formula C9H11NO2, charge 0; SMILES [NH3+][C@@H](Cc1ccccc1)C(=O)[O-]
- H2O [water]: CHEBI:15377; formula H2O, charge 0; SMILES O
Reaction SMILES (left to right): O=C([O-])C(=O)CC1=CC=CC=C1.NC1=CC=CC=C1C(=O)C[C@H]([NH3+])C(=O)[O-]>>O=C([O-])C1=NC2=C(C=CC=C2)C(O)=C1.[NH3+][C@@H](CC1=CC=CC=C1)C(=O)[O-].[H]O[H]
Status: approved, chemically balanced.
Comment: Mutli-step reaction: RHEA:66096 + RHEA:42452

Enzymes curated in Swiss-Prot (5 proteins, 5 organisms):
- Aedes aegypti (Yellowfever mosquito) (Culex aegypti): KAT, Kynurenine aminotransferase (Q17CS8; experimental; PMID:15556614)
- Homo sapiens (Human): AADAT, Kynurenine/alpha-aminoadipate aminotransferase, mitochondrial (Q8N5Z0; physiological direction left-to-right; experimental; PMID:18620547)
- Rattus norvegicus (Rat): Aadat, Kynurenine/alpha-aminoadipate aminotransferase, mitochondrial (Q64602; physiological direction left-to-right; experimental; PMID:7493966)
- Bos taurus (Bovine): AADAT, Kynurenine/alpha-aminoadipate aminotransferase, mitochondrial (Q5E9N4; physiological direction left-to-right; by similarity)
- Mus musculus (Mouse): Aadat, Kynurenine/alpha-aminoadipate aminotransferase, mitochondrial (Q9WVM8; physiological direction left-to-right; by similarity)

Literature: PMID:18620547, PMID:7493966, PMID:15556614
